Candidate Homo sapiens genes, from OCR of the figure and alias matching: ATF6, ATF5, ATF4, XBP1, TXNIP, TNF, NLRP3, IL1B
Candidate Mus musculus genes, from OCR of the figure and alias matching: Atf6, Atf5, Atf4, Xbp1, Txnip, Tnf, Nlrp3

Caption: a | Inositol-requiring enzyme 1α (IRE1α) activation and subsequent splicing of X-box binding protein 1 (Xbp1) produces the transcription factor XBP1s that directly binds the promoters of tumour necrosis factor (Tnf) and interleukin-6 (Il6). b | Regulated IRE1α-dependent decay (RIDD)-dependent degradation of miR-17, which in unstressed conditions represses thioredoxin-interacting protein (Txnip), allows for increased TXNIP levels and NLRP3 inflammasome activation with upregulation of IL-1β. In addition, Txnip can be induced through the PKR-like ER kinase (PERK)-activating transcription factor 5 (ATF5) pathway to induce inflammasome activation. c | Activated IRE1α forms a complex with TNF receptor-associated factor 2 (TRAF2) to induce phosphorylation of Jun N-terminal kinase (JNK) and upregulation of pro-inflammatory genes through activated activator protein 1 (AP1). d | In addition, the IRE1α –TRAF2 complex recruits IκB kinase (IKK), and subsequent phosphorylation of IκB leads to its degradation, which releases nuclear factor-κB (NF-κB) for nuclear translocation. e | Translation attenuation by PERK-dependent phosphorylation of eukaryotic translation initiation factor 2α (eIF2α) results in decreased translation of both IκB and NF-κB. However, owing to the shorter half-life of IκB, the net result is an increased NF-κB to IκB ratio, which promotes inflammation. f | ATF4 directly binds the Il6 promoter. g | ATF6α induces NF-κB signalling via AKT phosphorylation. h,i | Site 1 protease (S1P)- and S2P–mediated cleavage of ATF6α and CREBH allows their cleavage fragments to translocate to the nucleus and induce genes of the acute phase response (APR). BiP, binding immunoglobulin protein.
Paper: The unfolded protein response in immunity and inflammation. Joep Grootjans, et al. Nat Rev Immunol. ;16(8):469-484. PMC5310224, F5
Pathway figure: Unfolded protein response in immunity and inflammation
